Target: BCL2 (part 2 of 2)
Organism: Homo sapiens
Identifier: P10415
Protein name: Apoptosis regulator Bcl-2

Regulation collected from pathway and interaction resources:
1. ING4 (Inhibitor of growth protein 4) represses transcription of BCL2 [TRRUST; PMID 19895734, 20707719]
2. IRF1 (Interferon regulatory factor 1) represses transcription of BCL2 [ExTRI, TRRUST, DoRothEA confidence D; PMID 10918594, 11359801]
3. NOTCH1 (Neurogenic locus notch homolog protein 1) induces transcription of BCL2 [SIGNOR, TFactS; PMID 16990763, 9881968]
4. PAWR (PRKC apoptosis WT1 regulator protein) represses transcription of BCL2 [TRRUST; PMID 11912153, 9989812]
5. PAX8 (Paired box protein Pax-8) induces transcription of BCL2 [ExTRI, GEREDB, TFe, DoRothEA confidence A; PMID 11453662, 9413150]
6. PGR (Progesterone receptor) induces transcription of BCL2 [ARACNe-GTEx, DoRothEA-A, ExTRI, GOA, HTRI, HTRIdb, NTNU.Curated, TRRUST, DoRothEA confidence A; PMID 17785366, 9306964]
7. POLR1H (DNA-directed RNA polymerase I subunit RPA12) induces transcription of BCL2 [TRRUST; PMID 16373708, 16609701]
8. RELB (Transcription factor RelB) induces transcription of BCL2 [GEREDB, KEGG, ReMap, DoRothEA confidence B; PMID 19373868, 19433448]
9. RUNX2 (Runt-related transcription factor 2) induces transcription of BCL2 [ExTRI, GEREDB, NTNU.Curated; PMID 17517365, 23073173]
10. STAT5A (Signal transducer and activator of transcription 5A) induces transcription of BCL2 [ExTRI, KEGG, ReMap, RegNetwork, TRED, DoRothEA confidence A; PMID 14500638, 14695224]
11. STAT5B (Signal transducer and activator of transcription 5B) induces transcription of BCL2 [ExTRI, GEREDB, KEGG, ReMap, DoRothEA confidence B; PMID 16741510, 18793823]
12. TCF7L2 (Transcription factor 7-like 2) induces transcription of BCL2 [NTNU.Curated, TFactS; PMID 17404573, 23671559]
13. ABL1 (Tyrosine-protein kinase ABL1) represses transcription of BCL2 [TRRUST; PMID 11753601]
14. ASCL1 (Achaete-scute homolog 1) induces transcription of BCL2 [Pavlidis2021; PMID 25267614]
15. ATF1 (Cyclic AMP-dependent transcription factor ATF-1) induces transcription of BCL2 [DoRothEA-A, HTRI, HTRIdb, RegNetwork, TRED, TRRUST, DoRothEA confidence A; PMID 10542244]
16. ATF2 (Cyclic AMP-dependent transcription factor ATF-2) induces transcription of BCL2 [ExTRI, KEGG, NTNU.Curated, ReMap, DoRothEA confidence B; PMID 17219413]
17. ATF5 (Cyclic AMP-dependent transcription factor ATF-5) induces transcription of BCL2 [ExTRI, TRRUST, DoRothEA confidence D; PMID 21212266]
18. ATM (Serine-protein kinase ATM) represses transcription of BCL2 [TRRUST; PMID 16214353]
19. BACH2 (Transcription regulator protein BACH2) induces transcription of BCL2 [ARACNe-GTEx, ExTRI, NTNU.Curated, TRRUST, DoRothEA confidence D; PMID 18929412]
20. BCL3 (B-cell lymphoma 3 protein) induces transcription of BCL2 [ExTRI, NTNU.Curated; PMID 12835724]
21. BRD4 (Bromodomain-containing protein 4) induces transcription of BCL2 [IntAct; PMID 23791182]
22. CDX2 (Homeobox protein CDX-2) induces transcription of BCL2 [ExTRI, NTNU.Curated; PMID 10692454]
23. DDB2 (DNA damage-binding protein 2) represses transcription of BCL2 [TRRUST; PMID 20013802]
24. DEK (Protein DEK) induces transcription of BCL2 [TRRUST; PMID 17685435]
25. DOT1L (Histone-lysine N-methyltransferase, H3 lysine-79 specific) induces transcription of BCL2 [SIGNOR; PMID 27856324]
26. EGR1 (Early growth response protein 1) represses transcription of BCL2 [ExTRI, NTNU.Curated, PAZAR, RegNetwork, TRED, DoRothEA confidence A; PMID 9714058]
27. ERCC2 (General transcription and DNA repair factor IIH helicase subunit XPD) represses transcription of BCL2 [TRRUST; PMID 22387547]
28. FOXA1 (Hepatocyte nuclear factor 3-alpha) represses transcription of BCL2 [DoRothEA-A, ExTRI, HTRI, HTRIdb, NTNU.Curated, PAZAR, SIGNOR, TRRUST, DoRothEA confidence A; PMID 19127412]
29. FOXP3 (Forkhead box protein P3) regulates transcription of BCL2 [HTRIdb; PMID 20554955]
30. GH1 (Somatotropin) induces transcription of BCL2 [SIGNOR; PMID 15665309]
31. GLI1+GLI2 complex induces transcription of BCL2 [SIGNOR; PMID 32766732]
32. IKZF3 (Zinc finger protein Aiolos) induces transcription of BCL2 [ExTRI, NTNU.Curated; PMID 10369681]
33. ING2 (Inhibitor of growth protein 2) represses transcription of BCL2 [TRRUST; PMID 15748897]
34. MAZ (Myc-associated zinc finger protein) induces transcription of BCL2 [GOA; PMID 25487955]
35. MSX2 (Homeobox protein MSX-2) represses transcription of BCL2 [TRRUST, DoRothEA confidence D; PMID 21730974]
36. NCOA3 (Nuclear receptor coactivator 3) induces transcription of BCL2 [KEGG, TRRUST, DoRothEA confidence A; PMID 22213475]
37. NFKB2 (Nuclear factor NF-kappa-B p100 subunit) induces transcription of BCL2 [ExTRI, KEGG, NTNU.Curated, ReMap, RegNetwork, TRED, DoRothEA confidence A; PMID 12835724]
38. NR1I2 (Nuclear receptor subfamily 1 group I member 2) induces transcription of BCL2 [TRRUST, DoRothEA confidence D; PMID 16085054]
39. NR2C2 (Nuclear receptor subfamily 2 group C member 2) induces transcription of BCL2 [ExTRI, GEREDB, NTNU.Curated; PMID 17655826]
40. NR3C1 (Glucocorticoid receptor) represses transcription of BCL2 [ExTRI, NTNU.Curated; PMID 10373553]
41. PARP1 (Poly [ADP-ribose] polymerase 1) represses transcription of BCL2 [TRRUST; PMID 20564216]
42. PAX5 (Paired box protein Pax-5) represses transcription of BCL2 [ReMap, TRRUST, DoRothEA confidence A; PMID 22105368]
43. PER1 (Period circadian protein homolog 1) induces transcription of BCL2 [TRRUST; PMID 19675098]
44. POU2AF1 (POU domain class 2-associating factor 1) induces transcription of BCL2 [NTNU.Curated; PMID 16186795]
45. POU2F1 (POU domain, class 2, transcription factor 1) induces transcription of BCL2 [ExTRI, NTNU.Curated; PMID 16186795]
46. POU2F2 (POU domain, class 2, transcription factor 2) induces transcription of BCL2 [ExTRI, GEREDB, NTNU.Curated, ReMap, DoRothEA confidence D; PMID 16186795]
47. PRDM10 (PR domain zinc finger protein 10) induces transcription of BCL2 [GOA; PMID 31143550]
48. RARA (Retinoic acid receptor alpha) represses transcription of BCL2 [NTNU.Curated, RegNetwork, TRED, DoRothEA confidence D; PMID 21310893]
49. RBPJ (Recombining binding protein suppressor of hairless) induces transcription of BCL2 [ReMap, TFactS, DoRothEA confidence D; PMID 9881968]
50. REL (Proto-oncogene c-Rel) represses transcription of BCL2 [ExTRI, NTNU.Curated; PMID 10794524]
51. RHOXF1 (Rhox homeobox family member 1) induces transcription of BCL2 [ExTRI, SIGNOR; PMID 23317270]
52. RUNX3 (Runt-related transcription factor 3) represses transcription of BCL2 [ExTRI, NTNU.Curated, ReMap, DoRothEA confidence D; PMID 15756676]
53. SATB2 (DNA-binding protein SATB2) induces transcription of BCL2 [Pavlidis2021; PMID 28167342]
54. SIM2 (Single-minded homolog 2) represses transcription of BCL2 [TRRUST, DoRothEA confidence D; PMID 21729534]
55. SMAD2 (SMAD family member 2) induces transcription of BCL2 [TRRUST; PMID 24739390]
56. SMAD3 (SMAD family member 3) represses transcription of BCL2 [ExTRI, NTNU.Curated, SIGNOR; PMID 16766264]
57. SMAD4 (SMAD family member 4) induces transcription of BCL2 [ARACNe-GTEx, ExTRI, NTNU.Curated, TRRUST, DoRothEA confidence D; PMID 24739390]
58. SRF (Serum response factor) induces transcription of BCL2 [ExTRI, NTNU.Curated; PMID 15057274]
59. TBP (TATA-box-binding protein) represses transcription of BCL2 [ExTRI, TRRUST, DoRothEA confidence D; PMID 11313951]
60. TCF4 (Transcription factor 4) induces transcription of BCL2 [ARACNe-GTEx, TRRUST, DoRothEA confidence D; PMID 23671559]
61. TLE1 (Transducin-like enhancer protein 1) induces transcription of BCL2 [GOA; PMID 15006356]
62. TLE5 (TLE family member 5) represses transcription of BCL2 [GOA; PMID 15006356]
63. TWIST1 (Twist-related protein 1) induces transcription of BCL2 [TRRUST, DoRothEA confidence D; PMID 23095743]
64. ZBTB16 (Zinc finger and BTB domain-containing protein 16) represses transcription of BCL2 [TRRUST, DoRothEA confidence D; PMID 14769944]
65. Transcription factors without a cited paper, each induces transcription of BCL2: ESR1+NCOA1, ESR1+NCOA2, ESR1+NCOA3, ESR2+NCOA1, ESR2+NCOA2, ESR2+NCOA3 [KEGG-MEDICUS]
66. Transcription factors without a cited paper, each regulates transcription of BCL2: STAT1 [ENCODE-distal, KEGG, PAZAR, DoRothEA confidence A]
67. hsa-miR-16 targets the mRNA of BCL2 [miR2Disease, miRDeathDB, miRTarBase, miRecords, ncRDeathDB; PMID 16166262, 19903841, 19908170, 17351108, 17707831, 17877811, 18449891, 19269153, 20643754, 20876285, 23907579, 24148817, 25435430, 26397135, 26722459, 31497196, 31801064, 33122919, 18362358, 16616063, 17554199, 21336967, 21834602, 22374434, 23408429, 24418124, 25672252]
68. hsa-miR-16-1* targets the mRNA of BCL2 [miRDeathDB, miRTarBase, ncRDeathDB; PMID 16166262, 19903841, 19908170, 27596960, 32190086, 16616063, 17554199, 18449891, 19269153, 20013340, 21118128, 21336967, 21834602, 22374434, 22463747, 23408429, 23788932, 23907579, 24418124, 25435430, 25672252]
69. hsa-miR-34a targets the mRNA of BCL2 [miR2Disease, miRDeathDB, miRTarBase, miRecords, ncRDeathDB; PMID 17656095, 17914404, 18505919, 18803879, 19461653, 19683563, 20598588, 23862748, 24565525, 25910896, 26406332, 27939626, 32161722, 18834855, 21399894, 22438124, 22623155, 23035210, 23298779, 23948100, 25107369]
70. hsa-miR-16-2-3p targets the mRNA of BCL2 [miRDeathDB, ncRDeathDB; PMID 16166262, 19903841, 19908170, 16616063, 17554199, 18449891, 19269153, 21336967, 21834602, 22374434, 23408429, 23907579, 24418124, 25435430, 25672252]
71. hsa-miR-15a-5p targets the mRNA of BCL2 [miR2Disease, miRDeathDB, miRTarBase, miRecords, ncRDeathDB; PMID 16166262, 19903841, 19908170, 17707831, 19478946, 20876285, 26397135, 18362358, 16616063, 17554199, 20013340, 21118128, 22463747, 23788932]
72. hsa-miR-21 targets the mRNA of BCL2 [miR2Disease, miRDeathDB, miRTarBase, ncRDeathDB; PMID 17072344, 20048743, 21376256, 21468550, 22710123, 24606718, 25327529, 20633539, 21426775, 22130252, 23834154, 24535223, 25000291]
73. hsa-miR-181a-5p targets the mRNA of BCL2 [miRDeathDB, miRTarBase, miRecords, ncRDeathDB; PMID 21958558, 20162574, 22209977, 22285729, 22610076, 24002437, 24335172, 27802900, 31541355, 20204284, 22490414, 25524579]
74. hsa-miR-15a-3p targets the mRNA of BCL2 [miRDeathDB, miRTarBase, ncRDeathDB; PMID 16166262, 19903841, 19908170, 27596960, 32190086, 16616063, 17554199, 20013340, 21118128, 22463747, 23788932]
75. hsa-miR-204-5p targets the mRNA of BCL2 [miR2Disease, miRDeathDB, miRTarBase, ncRDeathDB; PMID 19070389, 19074899, 22892391, 23152059, 24960059, 27519795, 28280358, 32178301, 25209181, 25342468, 25652855]
76. hsa-miR-34a* targets the mRNA of BCL2 [miRDeathDB, miRTarBase, ncRDeathDB; PMID 17656095, 28340489, 18505919, 21399894, 22438124, 22623155, 23035210, 23298779, 23948100, 25107369]
77. hsa-miR-21* targets the mRNA of BCL2 [miRDeathDB, ncRDeathDB; PMID 17072344, 20633539, 21376256, 21426775, 22130252, 23834154, 24535223, 25000291]
78. hsa-miR-15b targets the mRNA of BCL2 [miR2Disease, miRDeathDB, miRTarBase, miRecords, ncRDeathDB; PMID 16166262, 19908170, 18449891, 23907579, 26884837, 16616063, 22374434]
79. hsa-miR-143 targets the mRNA of BCL2 [miRDeathDB, miRTarBase, ncRDeathDB; PMID 20878132, 19843160, 22160209, 23276710, 25492481, 21693658]
80. hsa-miR-15b-3p targets the mRNA of BCL2 [miRDeathDB, miRTarBase, ncRDeathDB; PMID 16166262, 19908170, 32355808, 18449891, 22374434, 23907579]
81. hsa-miR-195-5p targets the mRNA of BCL2 [miRDeathDB, miRTarBase, ncRDeathDB; PMID 20727858, 22328513, 23451060, 26064276, 31807149, 22190509]
82. hsa-miR-29c targets the mRNA of BCL2 [miRTarBase, ncRDeathDB; PMID 20041405, 23894561, 20164119, 20643754, 23142283, 24870742]
83. hsa-miR-449 targets the mRNA of BCL2 [miRTarBase, ncRDeathDB; PMID 21569010, 24248414, 24260067, 24960059, 27351886, 22008535]
84. hsa-miR-210-3p targets the mRNA of BCL2 [ncRDeathDB; PMID 23108914, 23591709, 24089674, 25323830, 25385144]
85. hsa-miR-210-5p targets the mRNA of BCL2 [ncRDeathDB; PMID 23108914, 23591709, 24089674, 25323830, 25385144]
86. hsa-miR-34c-5p targets the mRNA of BCL2 [miR2Disease, miRTarBase, ncRDeathDB; PMID 18803879, 24960059, 26795575, 21351256, 23155254]
87. hsa-miR-503 targets the mRNA of BCL2 [miRTarBase, ncRDeathDB; PMID 23856992, 24931256, 28343379, 33262626, 24398307]
88. hsa-miR-143* targets the mRNA of BCL2 [miRDeathDB, ncRDeathDB; PMID 20878132, 21693658, 22160209, 25492481]
89. hsa-miR-181a-2-3p targets the mRNA of BCL2 [miRDeathDB, ncRDeathDB; PMID 21958558, 22209977, 22490414, 22610076]
90. hsa-miR-181b-5p targets the mRNA of BCL2 [miRDeathDB, miRTarBase, ncRDeathDB; PMID 20162574, 22610076, 23440261, 25524579]
91. hsa-miR-181c targets the mRNA of BCL2 [miRTarBase, ncRDeathDB; PMID 20162574, 25898913, 36676955, 25524579]
92. hsa-miR-192-5p targets the mRNA of BCL2 [miRTarBase, ncRDeathDB; PMID 19074876, 26550150, 36803590, 25566965]
93. hsa-miR-204-3p targets the mRNA of BCL2 [miRDeathDB, ncRDeathDB; PMID 19070389, 22892391, 25342468, 25652855]
94. hsa-miR-213;hsa-miR-181a* targets the mRNA of BCL2 [miRDeathDB, ncRDeathDB; PMID 21958558, 22209977, 22490414, 22610076]
95. hsa-miR-29a-3p targets the mRNA of BCL2 [miRDeathDB, miRTarBase, ncRDeathDB; PMID 20041405, 20164119, 20643754, 23113351]
96. hsa-miR-29c-5p targets the mRNA of BCL2 [ncRDeathDB; PMID 20164119, 23142283, 23894561, 24870742]
97. hsa-miR-451b targets the mRNA of BCL2 [miRTarBase, ncRDeathDB; PMID 33725258, 20816946, 23053883, 23886157]
98. hsa-miR-125a targets the mRNA of BCL2 [miRTarBase, ncRDeathDB; PMID 26297542, 31541355, 25116893]
99. hsa-miR-135a targets the mRNA of BCL2 [miRTarBase, ncRDeathDB; PMID 25230140, 21309633, 25322930]
100. hsa-miR-17-5p targets the mRNA of BCL2 [miRTarBase, ncRDeathDB; PMID 19666108, 24280866, 18941111]
101. hsa-miR-195-3p targets the mRNA of BCL2 [miRDeathDB, ncRDeathDB; PMID 20727858, 22328513, 22190509]
102. hsa-miR-211 targets the mRNA of BCL2 [miRTarBase, ncRDeathDB; PMID 24960059, 31637455, 22710123]
103. hsa-miR-29a-5p targets the mRNA of BCL2 [miRDeathDB, ncRDeathDB; PMID 20041405, 20164119, 23113351]
104. hsa-miR-29b targets the mRNA of BCL2 [miRTarBase, ncRDeathDB; PMID 20041405, 23894561, 20643754]
105. hsa-miR-34b-3p targets the mRNA of BCL2 [miR2Disease, miRDeathDB, miRTarBase, ncRDeathDB; PMID 17656095, 24960059, 23155254]
106. hsa-miR-34b;hsa-miR-34b* targets the mRNA of BCL2 [miRDeathDB, miRTarBase, ncRDeathDB; PMID 17656095, 18803879, 23155254]
107. hsa-miR-429 targets the mRNA of BCL2 [miRTarBase, ncRDeathDB; PMID 21993663, 26513239, 23999873]
108. hsa-miR-451a targets the mRNA of BCL2 [miRTarBase, ncRDeathDB; PMID 20816946, 23053883, 23886157]
109. hsa-miR-497 targets the mRNA of BCL2 [miRTarBase, ncRDeathDB; PMID 21258880, 26339338, 21878650]
110. hsa-miR-503-3p targets the mRNA of BCL2 [ncRDeathDB; PMID 23856992, 24398307, 24931256]
111. hsa-miR-1-3p targets the mRNA of BCL2 [miR2Disease, miRecords, ncRDeathDB; PMID 19506341, 20956382]
112. hsa-miR-125b targets the mRNA of BCL2 [miRTarBase, ncRDeathDB; PMID 22293115, 22139839]
113. hsa-miR-129 targets the mRNA of BCL2 [ncRDeathDB; PMID 23744359, 25218158]
114. hsa-miR-129* targets the mRNA of BCL2 [ncRDeathDB; PMID 23744359, 25218158]
115. hsa-miR-129-3p targets the mRNA of BCL2 [ncRDeathDB; PMID 23744359, 25218158]
116. hsa-miR-133a-3p targets the mRNA of BCL2 [miRTarBase, ncRDeathDB; PMID 33639970, 25421410]
117. hsa-miR-135a-3p targets the mRNA of BCL2 [ncRDeathDB; PMID 21309633, 25230140]
118. hsa-miR-139 targets the mRNA of BCL2 [miRTarBase; PMID 27244080, 37794118]
119. hsa-miR-140-3p targets the mRNA of BCL2 [miRTarBase; PMID 33838016, 33953572]
120. hsa-miR-153-3p targets the mRNA of BCL2 [miRDeathDB, miRTarBase, ncRDeathDB; PMID 19676043, 37232358]
121. hsa-miR-181d-5p targets the mRNA of BCL2 [miRTarBase; PMID 20162574, 22207524]
122. hsa-miR-182* targets the mRNA of BCL2 [ncRDeathDB; PMID 21309633, 23936432]
123. hsa-miR-182-5p targets the mRNA of BCL2 [miRTarBase, ncRDeathDB; PMID 22848417, 23936432]
124. hsa-miR-18a-5p targets the mRNA of BCL2 [miRTarBase, ncRDeathDB; PMID 24280866, 18941111]
125. hsa-miR-1915-3p targets the mRNA of BCL2 [ncRDeathDB; PMID 22121083, 24814047]
126. hsa-miR-1915-5p targets the mRNA of BCL2 [ncRDeathDB; PMID 22121083, 24814047]
127. hsa-miR-200b-3p targets the mRNA of BCL2 [miRTarBase, ncRDeathDB; PMID 21993663, 23760980]
128. hsa-miR-205-3p targets the mRNA of BCL2 [ncRDeathDB; PMID 23612742, 24297308]
129. hsa-miR-205-5p targets the mRNA of BCL2 [miRTarBase, ncRDeathDB; PMID 23612742, 24297308]
130. hsa-miR-20;hsa-miR-20a targets the mRNA of BCL2 [miRTarBase, ncRDeathDB; PMID 19666108, 18941111]
131. hsa-miR-223-3p targets the mRNA of BCL2 [miRTarBase, ncRDeathDB; PMID 38155264, 23208072]
132. hsa-miR-224* targets the mRNA of BCL2 [ncRDeathDB; PMID 22989374, 24796455]
133. hsa-miR-224-5p targets the mRNA of BCL2 [miRTarBase, ncRDeathDB; PMID 22989374, 24796455]
134. hsa-miR-24-2* targets the mRNA of BCL2 [miRDeathDB, miRTarBase, ncRDeathDB; PMID 22328513, 21463514]
135. hsa-miR-29b-1-5p targets the mRNA of BCL2 [miRTarBase, ncRDeathDB; PMID 38934067, 23894561]
136. hsa-miR-34c-3p targets the mRNA of BCL2 [ncRDeathDB; PMID 21351256, 23155254]
137. hsa-miR-365 targets the mRNA of BCL2 [miRTarBase, ncRDeathDB; PMID 21640710, 22072615]
138. hsa-miR-375-3p targets the mRNA of BCL2 [miRDeathDB, ncRDeathDB; PMID 22328513, 25613180]
139. hsa-miR-497-3p targets the mRNA of BCL2 [ncRDeathDB; PMID 21258880, 21878650]
140. hsa-miR-7-5p targets the mRNA of BCL2 [miRTarBase; PMID 21750649, 26464649]
141. hsa-let-7g targets the mRNA of BCL2 [ncRDeathDB; PMID 20347499]
142. hsa-let-7g* targets the mRNA of BCL2 [ncRDeathDB; PMID 20347499]
143. hsa-miR-1-5p targets the mRNA of BCL2 [ncRDeathDB; PMID 20956382]
144. hsa-miR-1183 targets the mRNA of BCL2 [miRTarBase; PMID 33073840]
145. hsa-miR-122* targets the mRNA of BCL2 [ncRDeathDB; PMID 22312705]
146. hsa-miR-122a;hsa-miR-122 targets the mRNA of BCL2 [ncRDeathDB; PMID 22312705]
147. hsa-miR-125a-3p targets the mRNA of BCL2 [ncRDeathDB; PMID 25116893]
148. hsa-miR-125b-1-3p targets the mRNA of BCL2 [ncRDeathDB; PMID 22139839]
149. hsa-miR-125b-2* targets the mRNA of BCL2 [ncRDeathDB; PMID 22139839]
150. hsa-miR-126 targets the mRNA of BCL2 [miRTarBase; PMID 23603512]
151. hsa-miR-1271-3p targets the mRNA of BCL2 [ncRDeathDB; PMID 24875127]
152. hsa-miR-1271-5p targets the mRNA of BCL2 [ncRDeathDB; PMID 24875127]
153. hsa-miR-1285 targets the mRNA of BCL2 [ncRDeathDB; PMID 21143953]
154. hsa-miR-128a targets the mRNA of BCL2 [ncRDeathDB; PMID 21143953]
155. hsa-miR-1290 targets the mRNA of BCL2 [ncRDeathDB; PMID 25016979]
156. hsa-miR-1301-3p targets the mRNA of BCL2 [ncRDeathDB; PMID 22159405]
157. hsa-miR-1301-5p targets the mRNA of BCL2 [ncRDeathDB; PMID 22159405]
158. hsa-miR-130a targets the mRNA of BCL2 [ncRDeathDB; PMID 24750349]
159. hsa-miR-130a-5p targets the mRNA of BCL2 [ncRDeathDB; PMID 24750349]
160. hsa-miR-133a-5p targets the mRNA of BCL2 [ncRDeathDB; PMID 25421410]
161. hsa-miR-136 targets the mRNA of BCL2 [miRTarBase, ncRDeathDB; PMID 22967897]
162. hsa-miR-136* targets the mRNA of BCL2 [ncRDeathDB; PMID 22967897]
163. hsa-miR-137-3p targets the mRNA of BCL2 [ncRDeathDB; PMID 23151846]
164. hsa-miR-148a targets the mRNA of BCL2 [miRDeathDB, miRTarBase, ncRDeathDB; PMID 21455217]
165. hsa-miR-148a* targets the mRNA of BCL2 [miRDeathDB, ncRDeathDB; PMID 21455217]
166. hsa-miR-153-5p targets the mRNA of BCL2 [ncRDeathDB; PMID 19676043]
167. hsa-miR-155* targets the mRNA of BCL2 [ncRDeathDB; PMID 22139839]
168. hsa-miR-155-5p targets the mRNA of BCL2 [ncRDeathDB; PMID 22139839]
169. hsa-miR-17-3p;hsa-miR-17* targets the mRNA of BCL2 [ncRDeathDB; PMID 18941111]
170. hsa-miR-184 targets the mRNA of BCL2 [miRTarBase; PMID 24157866]
171. hsa-miR-188-3p targets the mRNA of BCL2 [miRTarBase; PMID 33902604]
172. hsa-miR-189;hsa-miR-24-1* targets the mRNA of BCL2 [miRDeathDB, ncRDeathDB; PMID 22328513]
173. hsa-miR-18a* targets the mRNA of BCL2 [ncRDeathDB; PMID 18941111]
174. hsa-miR-192* targets the mRNA of BCL2 [ncRDeathDB; PMID 25566965]
175. hsa-miR-196b-5p targets the mRNA of BCL2 [ncRDeathDB; PMID 23293219]
176. hsa-miR-19a targets the mRNA of BCL2 [ncRDeathDB; PMID 18941111]
177. hsa-miR-19a-5p targets the mRNA of BCL2 [ncRDeathDB; PMID 18941111]
178. hsa-miR-19b-1-5p targets the mRNA of BCL2 [ncRDeathDB; PMID 18941111]
179. hsa-miR-19b-3p targets the mRNA of BCL2 [ncRDeathDB; PMID 18941111]
180. hsa-miR-200a-3p targets the mRNA of BCL2 [ncRDeathDB; PMID 23760980]
181. hsa-miR-200a-5p targets the mRNA of BCL2 [ncRDeathDB; PMID 23760980]
182. hsa-miR-200b* targets the mRNA of BCL2 [ncRDeathDB; PMID 23760980]
183. hsa-miR-200c targets the mRNA of BCL2 [miRTarBase; PMID 21993663]
184. hsa-miR-206 targets the mRNA of BCL2 [ncRDeathDB; PMID 20956382]
185. hsa-miR-20a-3p targets the mRNA of BCL2 [ncRDeathDB; PMID 18941111]
186. hsa-miR-212-3p targets the mRNA of BCL2 [ncRDeathDB; PMID 22710123]
187. hsa-miR-214 targets the mRNA of BCL2 [miRTarBase; PMID 33280526]
188. hsa-miR-221 targets the mRNA of BCL2 [ncRDeathDB; PMID 25585941]
189. hsa-miR-221* targets the mRNA of BCL2 [ncRDeathDB; PMID 25585941]
190. hsa-miR-223-5p targets the mRNA of BCL2 [ncRDeathDB; PMID 23208072]
191. hsa-miR-24-3p targets the mRNA of BCL2 [miRDeathDB, ncRDeathDB; PMID 22328513]
192. hsa-miR-27a* targets the mRNA of BCL2 [miRTarBase; PMID 32790210]
193. hsa-miR-296 targets the mRNA of BCL2 [miRecords, ncRDeathDB; PMID 20485139]
194. hsa-miR-296-3p targets the mRNA of BCL2 [ncRDeathDB; PMID 20485139]
195. hsa-miR-29b-2* targets the mRNA of BCL2 [ncRDeathDB; PMID 23894561]
196. hsa-miR-302b targets the mRNA of BCL2 [ncRDeathDB; PMID 23845851]
197. hsa-miR-302b-5p targets the mRNA of BCL2 [ncRDeathDB; PMID 23845851]
198. hsa-miR-30b* targets the mRNA of BCL2 [ncRDeathDB; PMID 24178239]
199. hsa-miR-30b-5p targets the mRNA of BCL2 [miRTarBase, ncRDeathDB; PMID 24178239]
200. hsa-miR-3188 targets the mRNA of BCL2 [miRTarBase; PMID 38565755]
201. hsa-miR-32-5p targets the mRNA of BCL2 [ncRDeathDB; PMID 25612549]
202. hsa-miR-320a-3p targets the mRNA of BCL2 [miR2Disease, miRDeathDB, ncRDeathDB; PMID 19070389]
203. hsa-miR-320b targets the mRNA of BCL2 [ncRDeathDB; PMID 19070389]
204. hsa-miR-320c targets the mRNA of BCL2 [ncRDeathDB; PMID 19070389]
205. hsa-miR-33b targets the mRNA of BCL2 [miRTarBase; PMID 18803879]
206. hsa-miR-365a-5p targets the mRNA of BCL2 [ncRDeathDB; PMID 22072615]
207. hsa-miR-365b-3p targets the mRNA of BCL2 [ncRDeathDB; PMID 22328513]
208. hsa-miR-365b-5p targets the mRNA of BCL2 [ncRDeathDB; PMID 22328513]
209. hsa-miR-378;hsa-miR-378* targets the mRNA of BCL2 [ncRDeathDB; PMID 25418617]
210. hsa-miR-378a-3p targets the mRNA of BCL2 [ncRDeathDB; PMID 25418617]
211. hsa-miR-378b targets the mRNA of BCL2 [ncRDeathDB; PMID 25418617]
212. hsa-miR-378c targets the mRNA of BCL2 [ncRDeathDB; PMID 25418617]
213. hsa-miR-378d targets the mRNA of BCL2 [ncRDeathDB; PMID 25418617]
214. hsa-miR-378e targets the mRNA of BCL2 [ncRDeathDB; PMID 25418617]
215. hsa-miR-378f targets the mRNA of BCL2 [ncRDeathDB; PMID 25418617]
216. hsa-miR-378g targets the mRNA of BCL2 [ncRDeathDB; PMID 25418617]
217. hsa-miR-378h targets the mRNA of BCL2 [ncRDeathDB; PMID 25418617]
218. hsa-miR-378i targets the mRNA of BCL2 [ncRDeathDB; PMID 25418617]
219. hsa-miR-378j targets the mRNA of BCL2 [ncRDeathDB; PMID 25418617]
220. hsa-miR-432 targets the mRNA of BCL2 [miRTarBase; PMID 34532813]
221. hsa-miR-448 targets the mRNA of BCL2 [miRTarBase; PMID 24960059]
222. hsa-miR-494-3p targets the mRNA of BCL2 [miRTarBase; PMID 24960059]
223. hsa-miR-5008-5p targets the mRNA of BCL2 [miRTarBase; PMID 33233721]
224. hsa-miR-548c-5p targets the mRNA of BCL2 [ncRDeathDB; PMID 23077462]
225. hsa-miR-630 targets the mRNA of BCL2 [miRTarBase; PMID 21274007]
226. hsa-miR-646 targets the mRNA of BCL2 [miRTarBase; PMID 37155307]
227. hsa-miR-650 targets the mRNA of BCL2 [ncRDeathDB; PMID 23991130]
228. hsa-miR-663a targets the mRNA of BCL2 [ncRDeathDB; PMID 25301444]
229. hsa-miR-663b targets the mRNA of BCL2 [ncRDeathDB; PMID 25301444]
230. hsa-miR-7-1* targets the mRNA of BCL2 [ncRDeathDB; PMID 24157932]
231. hsa-miR-708 targets the mRNA of BCL2 [miRTarBase, ncRDeathDB; PMID 23754151]
232. hsa-miR-708* targets the mRNA of BCL2 [ncRDeathDB; PMID 23754151]
233. hsa-miR-885-3p targets the mRNA of BCL2 [miRDeathDB, ncRDeathDB; PMID 22071691]
234. hsa-miR-9 targets the mRNA of BCL2 [miRTarBase; PMID 26660116]
235. hsa-miR-92a-1-5p targets the mRNA of BCL2 [ncRDeathDB; PMID 18941111]
236. hsa-miR-92a-3p targets the mRNA of BCL2 [ncRDeathDB; PMID 18941111]
237. microRNAs without a cited paper, each targets the mRNA of BCL2: hsa-let-7a, hsa-let-7c-3p, hsa-let-7c-5p, hsa-let-7d [miR2Disease]
238. 11228183 inhibits BCL2 [SIGNOR; PMID 17200714]
239. 16681698 inhibits BCL2 [SIGNOR; PMID 23336025]
240. 46930996 inhibits BCL2 [SIGNOR; PMID 23515850]
241. Small molecules without a cited paper, each acts on BCL2: 135400182, 137, 148124, 259331, 2733335, 31703, 36314, 36462, 387447, 41867, 4212, 444795, 448537, 49846579, 5978, 7048523 [CancerDrugsDB]
242. MALAT1 acts on BCL2 [ncRDeathDB; PMID 20937273, 25036876]
243. EBER1(EBV) acts on BCL2 [ncRDeathDB; PMID 19886912]
244. HIF1A-AS1 acts on BCL2 [ncRDeathDB; PMID 25550800]
245. PANDA acts on BCL2 [ncRDeathDB; PMID 25719249]
246. mdm2-as acts on BCL2 [ncRDeathDB; PMID 19010821]
247. Phosphorylation at Ser24 by PRKCA [HPRD, KEA; PMID 9738012]
248. Phosphorylation at Thr56 by MAPK14 [HPRD, PhosphoSite, SIGNOR, Sparser, phosphoELM; PMID 16714293, 29050237]; CDK1 [HPRD, PhosphoSite, SIGNOR, Sparser, phosphoELM; PMID 10766756, 23638364]; MAPK1 [HPRD, PhosphoSite, SIGNOR, phosphoELM; PMID 10669763]; LRRK2 [REACH, SIGNOR; PMID 25446991]; MAPK3 [HPRD, PhosphoSite, SIGNOR, phosphoELM; PMID 10669763]
249. Phosphorylation at Thr69 by MAPK8 [HPRD, KEA, PhosphoSite, REACH, SIGNOR, Sparser, dbPTM, phosphoELM; PMID 10567572, 18570871, 20919655, 21726807, 23329792, 26999089, 29950132, 31877888, 33498615]; MAPK1 [HPRD, PhosphoSite, REACH, phosphoELM; PMID 21785723]; CDK1 [PhosphoSite, REACH, Sparser; PMID 24097825]; MAPK3 [HPRD, PhosphoSite, REACH, phosphoELM; PMID 21785723]; MAPK6 [HPRD, PhosphoSite, phosphoELM]; MAPK4 [HPRD, PhosphoSite, phosphoELM]; MAPK7 [HPRD, PhosphoSite, phosphoELM]; MAPK15 [HPRD, PhosphoSite, phosphoELM]; MAPK9 [HPRD, PhosphoSite, phosphoELM]; MAPK10 [HPRD, PhosphoSite, phosphoELM]; NLK [HPRD, PhosphoSite, phosphoELM]
250. Dephosphorylation at Ser70 by PPP2R5B [SIGNOR; PMID 18845789]
251. Phosphorylation at Ser70 by MAPK8 [HPRD, KEA, PhosphoNetworks, PhosphoSite, REACH, RLIMS-P, SIGNOR, Sparser, dbPTM, phosphoELM; PMID 10567572, 12039864, 11323415, 18570871, 20919655, 21993018, 22848813, 23329792, 23613775, 26609913, 26999089, 29950132, 31877888, 33498615]; PRKCA [HPRD, PhosphoSite, REACH, RLIMS-P, SIGNOR, Sparser, phosphoELM; PMID 12039060, 12213578, 17610064, 19117992, 24212628, 24967145, 28939105, 30118375, 9738012]; MAPK1 [HPRD, PhosphoSite, REACH, RLIMS-P, SIGNOR, Sparser, phosphoELM; PMID 10669763, 10677502, 11337027, 21785723, 23272207]; MAPK3 [HPRD, PhosphoSite, REACH, SIGNOR, phosphoELM; PMID 10669763, 10677502, 21785723]; GSK3B [REACH, SIGNOR; PMID 29107113]; PPP2R5B [SIGNOR; PMID 18845789]; MAPK9 [HPRD, KEA, PhosphoSite, phosphoELM; PMID 17570479]; PRKCD [PhosphoSite]; MAPK6 [HPRD, PhosphoSite, phosphoELM]; MAPK4 [HPRD, PhosphoSite, phosphoELM]; MAPK7 [HPRD, PhosphoSite, phosphoELM]; MAPK15 [HPRD, PhosphoSite, phosphoELM]; MAPK10 [HPRD, PhosphoSite, phosphoELM]; NLK [HPRD, PhosphoSite, phosphoELM]
252. Phosphorylation at Thr74 by MAPK1 [HPRD, PhosphoSite, SIGNOR, phosphoELM; PMID 10669763]; MAPK3 [HPRD, PhosphoSite, SIGNOR, phosphoELM; PMID 10669763]
253. Dephosphorylation at Ser87 by PPP2CA [DEPOD, SIGNOR; PMID 15225643, 9852076]; PPP2CB [DEPOD, SIGNOR; PMID 15225643, 9852076]; TNF [HPRD; PMID 10669763, 15225643]
254. Phosphorylation at Ser87 by MAPK8 [HPRD, KEA, PhosphoNetworks, PhosphoSite, REACH, RLIMS-P, SIGNOR, Sparser, dbPTM, phosphoELM; PMID 10567572, 12039864, 15225643, 18570871, 20919655, 21726807, 23329792, 26999089, 29950132]; MAPK1 [HPRD, KEA, PhosphoSite, RLIMS-P, SIGNOR, phosphoELM; PMID 10567572, 12039864, 15225643, 10669763, 23272207]; MAPK14 [HPRD, PhosphoSite, SIGNOR, Sparser, phosphoELM; PMID 19336399, 29050237]; CDK1 [PhosphoSite, REACH, Sparser; PMID 24097825]; PPP2CA [SIGNOR; PMID 15225643]; PPP2CB [SIGNOR; PMID 15225643]; MAPK10 [HPRD, KEA, PhosphoSite, phosphoELM; PMID 17570479]; MAPK3 [HPRD, PhosphoSite, phosphoELM]; MAPK6 [HPRD, PhosphoSite, phosphoELM]; MAPK4 [HPRD, PhosphoSite, phosphoELM]; MAPK7 [HPRD, PhosphoSite, phosphoELM]; MAPK15 [HPRD, PhosphoSite, phosphoELM]; MAPK9 [HPRD, PhosphoSite, phosphoELM]; NLK [HPRD, PhosphoSite, phosphoELM]
255. Binding partners, no direction known: AMBRA1 [IntAct, Lit-BM-17; PMID 21358617]; ATF4 [KEGG]; BCL2 [DIP, HINT, HPRD, NetPath; PMID 9144199, 15302859, 18835031, 19027294, 21060336, 23291630, 33785651, 38211332, 9111042, 9463381, 9115213]; BFAR [HPRD, Lit-BM-17; PMID 10716992]; BNIP2 [HINT, HPRD, Lit-BM-17, SPIKE; PMID 10381623, 12901880, 7954800, 17145710]; BNIPL [HINT, HPRD, Lit-BM-17; PMID 12901880, 9973195]; CREB3 [KEGG]; HSPA1A [HPRD, SPIKE; PMID 10354271, 16713569]; ITPR1 [BioGRID, HPRD; PMID 15613488]; MOAP1 [Cui2007, HPRD, SPIKE; PMID 11060313, 16713569]; NMT2 [HPRD, SPIKE; PMID 16530191]; PIN1 [HPRD, SPIKE; PMID 11988841, 16713569, 17828269]; PPP1CA [HINT, HPRD, Lit-BM-17, SPIKE; PMID 11390485, 17274640, 17145710]; PPP1CB [Lit-BM-17, SPIKE; PMID 17274640, 17145710]; PPP3CA [BioGRID, HPRD, SPIKE; PMID 9109491, 7593193]; PSEN1 [HPRD, Lit-BM-17; PMID 10521466]; RRAS [HPRD, Lit-BM-17; PMID 8232588]; RTN4 [BioGRID, HPRD, Lit-BM-17; PMID 17191123, 11126360]; SMN1 [HPRD, Lit-BM-17; PMID 9389483]; TMBIM6 [BioGRID, HINT, HPRD, MPPI; PMID 9660918, 33961781]; TOMM20 [HINT, HPRD; PMID 33589622, 9119086]; TP53BP2 [DIP, DOMINO, HINT, HPRD, IntAct, Lit-BM-17, SPIKE; PMID 18719108, 8668206, 16713569]

Intercellular roles and location: intracellular, receptor, transmembrane, transmembrane predicted
SIGNOR pathways: Acute Myeloid Leukemia; Alzheimer; Autophagy; COVID-19 Causal Network; Colorectal Carcinoma; Death Receptor Signaling; GLP-1 and GIP receptor signaling in PDAC; GPCR_CRC; Inhibition of Apoptosis; Malignant Melanoma; Mitochondrial Control of Apoptosis; Non-small-cell lung cancer (NSCLC); SARS-COV APOPTOSIS
NetPath pathways: B cell receptor (BCR); Epidermal growth factor receptor (EGFR); Interleukin-2 (IL-2); Interleukin-3 (IL-3); Tumor necrosis factor (TNF) alpha